Reaction: H2O2 + 1,4-Dimethoxybenzene <-> Unknown + 2 H2O + 1,4-Benzoquinone (SABIO-RK)

Pleurotus eryngii: versatile peroxidase (EC 1.11.1.16), vps1 (Q9UVP6). Source: Description of a versatile peroxidase involved in the natural degradation of lignin that has both manganese peroxidase and lignin peroxidase substrate interaction sites (PMID 10187820).
  H2O2 + 1,4-Dimethoxybenzene => Unknown + 1,4-Benzoquinone + H2O; rate law Michaelis-Menten; pH 3; kcat 4 s^-1, concentration(H2O2) 0.0002 M, Km(1,4-Dimethoxybenzene) 0.0024 M, concentration(1,4-Dimethoxybenzene) 0.001 M